Reaction: ATP + Arg-Pro-Arg-Thr-Ser-Ser-Lys <-> ADP + Arg-Pro-Arg-Thr-Ser-Ser-phosphate-Lys (SABIO-RK)

Homo sapiens: non-specific serine/threonine protein kinase (EC 2.7.11.1).
  Arg-Pro-Arg-Thr-Ser-Ser-Lys + ATP => Arg-Pro-Arg-Thr-Ser-Ser-phosphate-Lys + ADP; rate law Michaelis-Menten; recombinant; pH 7.5, 30 °C; Km(Arg-Pro-Arg-Thr-Ser-Ser-Lys) 8e-05 M, concentration(unknown compound) 3.333e-09 M s^-1, Vmax 5.133e-06 mol s^-1 g^-1, concentration(ATP) 0.0001 M